ameloblastin
KEGG ortholog K23442
Symbol: AMBN

[Diseases]
Amelogenesis imperfecta (H00615)

[Functional classification]
KEGG Orthology (KO) > Not Included in Pathway or Brite > Unclassified: signaling and cellular processes > Structural proteins

[Genes in model organisms]
Homo sapiens (human): AMBN
Mus musculus (house mouse): Ambn
Rattus norvegicus (rat): Ambn

[Cross-references]
GO: 0030345

[References]
Toyosawa S et al. Cloning and characterization of the human ameloblastin gene. Gene 256:1-11 (2000) doi:10.1016/S0378-1119(00)00379-6
